5-Hydroxytryptamine degredation

Organism: multiple species (generic pathway)
Source: PANTHER Pathway P04372

No pathway definition

Steps (the source gives no order; links and order are inferred where one step's product is used by another):

Step 1: State transition
Inputs: 5-Hydroxytryptamine (serotonin)
Outputs: 5-Hydroxyindoleacetaldhyde
Catalyst: Monoamine Oxidase
Where:
  Monoamine Oxidase: family of Homo sapiens MAOB, IL4I1, MAOA; Bacillus subtilis subsp. subtilis str. 168 yobN; Bos taurus MAOA, MAOB; Canis lupus familiaris MAOB, MAOA; Danio rerio maoa; Deinococcus radiodurans R1 = ATCC 13939 = DSM 20539 DR_A0274; Macaca mulatta IL4I1, MAOB; Mus musculus Lao1, Il4i1, Maoa, Maob; Mycobacterium tuberculosis H37Rv aofH; Pan troglodytes MAOA, IL4I1, MAOB; Rattus norvegicus Maoa, Maob; Synechocystis sp. PCC 6803 substr. Kazusa slr0782
Leads to: step 2

Step 2: State transition
Inputs: H2O + 5-Hydroxyindoleacetaldhyde + NAD+
Outputs: 5-Hydroxyindoleacetic Acid
Catalyst: Aldehyde Dehydrogenase
Where:
  Aldehyde Dehydrogenase: family of Homo sapiens ALDH1L1, ALDH8A1, ALDH16A1, ALDH3A1, ALDH1L2, ALDH7A1, ALDH9A1, ALDH3A2, ALDH1A3, ALDH1A2, ALDH1B1, ALDH2, ALDH3B2, ALDH1A1, ALDH4A1; Anopheles gambiae 1274242, AGAP009944, 1274323; Aquifex aeolicus VF5 aldH1; Arabidopsis thaliana ALDH2B7, ALDH3F1, ALDH22A1, ALDH2B4, ALDH7B4, ALDH3I1; Aspergillus nidulans FGSC A4 aldA; Bacillus subtilis subsp. subtilis str. 168 gucD, gbsA, aldX, ywdH, aldY, dhaS, yfmT; Bos taurus ALDH9A1, ALDH1A2, ALDH1A3, ALDH1L1, ALDH2, ALDH1A1, ALDH1L2, ALDH7A1; Caenorhabditis briggsae A0AAE9DF88, A0AAE9JGR5, A0AAE9J8N4, A0AAE9F606; Caenorhabditis elegans alh-2, alh-3, alh-10, alh-9, alh-11, alh-1, alh-5, alh-6, alh-4; Canis lupus familiaris ALDH9A1, ALDH1A3, ALDH1A1; Danio rerio aldh8a1, aldh7a1, aldh2.1, aldh2.2, aldh4a1, aldh1a2, A0A8M3ASN0, aldh3b1; Deinococcus radiodurans R1 = ATCC 13939 = DSM 20539 aldA; Dictyostelium discoideum DDB_G0276821; Drosophila melanogaster CG8665, Aldh7A1, P5CDh1, CG31075, Aldh; Entamoeba histolytica HM-1:IMSS ALDH1; Escherichia coli K-12 puuC, betB, aldB, feaB, patD; Fusobacterium nucleatum subsp. nucleatum ATCC 25586 C7Y58_05340; Gallus gallus ALDH1A1, ALDH3A2, ALDH1A3; Gloeobacter violaceus PCC 7421 glr3848, gll1504; Leishmania major ALDH2; Leptospira interrogans serovar Lai str. 56601 putA; Macaca mulatta ALDH1A3, ALDH1B1, ALDH1L1, ALDH3B2, ALDH1L2, ALDH1A1, ACAD10, ALDH1A2; Methanosarcina acetivorans C2A aldH6, aldH; Monodelphis domestica ALDH1A3, ALDH7A1, ALDH1A2, ALDH1L2; Mus musculus Aldh16a1, Aldh1b1, Aldh1a2, Aldh3b1, Aldh7a1, Aldh9a1, Aldh1a7, Aldh3a1, Aldh3a2, Aldh1a1, Aldh2, Aldh8a1, Aldh1l1, Aldh4a1, Aldh1a3, Aldh1l2; Mycobacterium tuberculosis H37Rv Rv0458; Mycosarcoma maydis UMAG_02508; Neurospora crassa OR74A NCU03348, NCU03415, NCU02056, NCU09648, NCU00378, NCU07442, ylo-1; Ornithorhynchus anatinus ALDH2, ALDH1B1, ALDH1L2; Oryza sativa Japonica Group A0A0P0V4N7, A0A0P0WV27, Os01g0591300, Os09g0440300, A0A0P0VP90; Pan troglodytes ALDH1B1, ALDH1A1, ALDH1L2, ALDH3A2, ALDH3A1, ALDH1A2, ALDH8A1, ALDH1A3, ALDH2, ALDH16A1, ALDH9A1, ALDH4A1; Pseudomonas aeruginosa PAO1 betB, PA4073, PA3504, PA4022, PA5312, exaC, PA0219, PA4189; Rattus norvegicus Aldh8a1, Aldh1b1, Aldh3a2, Aldh16a1, Aldh1l2, Aldh1a1, Aldh7a1, Aldh1a2, Aldh3a1, Aldh9a1, Aldh2, Aldh3b1, Aldh1a3, Aldh4a1; Rhodopirellula baltica SH 1 RB10172; Saccharomyces cerevisiae S288C ALD5, ALD3, ALD2, MSC7, ALD6, HFD1, ALD4; Schizosaccharomyces pombe 972h- SPAC9E9.09c, SPAC922.07c, SPBC21C3.15c; Streptomyces coelicolor A3(2) SCO3486, SCO6793, SCO5666, SCO5657, SCO4780, SCO3420, SCO6441, SCO5679, gbsA, SCO4913, SCO1174, SCO7436; Xenopus tropicalis aldh3a2, aldh2, aldh7a1

Genes (18): ALDH16A1, ALDH1A1, ALDH1A2, ALDH1A3, ALDH1B1, ALDH1L1, ALDH1L2, ALDH2, ALDH3A1, ALDH3A2, ALDH3B2, ALDH4A1, ALDH7A1, ALDH8A1, ALDH9A1, IL4I1, MAOA, MAOB